Pathway: L-proline biosynthesis
Organism: Streptococcus suis (strain 98HAH33)

Class: Amino-acid biosynthesis

Sub-pathway: L-glutamate 5-semialdehyde from L-glutamate
Step 1 of 2: Glutamate 5-kinase, gene proB (SSU98_0558), UniProt A4W027, EC 2.7.2.11
  L-glutamate + ATP = L-glutamyl 5-phosphate + ADP [RHEA:14877]
  Location: Cytoplasm
  Function: Catalyzes the transfer of a phosphate group to glutamate to form L-glutamate 5-phosphate.
  Evidence for the pathway: by sequence model
Step 2 of 2: Gamma-glutamyl phosphate reductase, gene proA (SSU98_0559), UniProt A4W028, EC 1.2.1.41
  L-glutamate 5-semialdehyde + phosphate + NADP(+) = L-glutamyl 5-phosphate + NADPH + H(+) [RHEA:19541]
  Location: Cytoplasm
  Function: Catalyzes the NADPH-dependent reduction of L-glutamate 5-phosphate into L-glutamate 5-semialdehyde and phosphate. The product spontaneously undergoes cyclization to form 1-pyrroline-5-carboxylate.
  Evidence for the pathway: by sequence model
